DUG2 (SGD:S000000485)
Organism: Saccharomyces cerevisiae S288C
Type: Gene Ontology causal activity model

Annotated activities:
- DUG2 acts in glutathione catabolic process [PMID 17179087]
- DUG2 has omega peptidase activity [PMID 17179087]
- DUG2 has peptidase activity [PMID 17179087]
- DUG2 has zinc ion binding [PMID 30358795]
Other statements:
- DUG2 (contributes to glutathione gamma-glutamate hydrolase) [PMID 22277648]
- DUG2 (located in cytoplasm) [PMID 17179087]
- DUG2 (located in nuclear periphery) [PMID 25817432]
- DUG2 (located in nucleus) [PMID 14562095]
- DUG2 (part of glutathione hydrolase complex) [PMID 22277648]